# thiocyanate
Type: small molecule
Organism: Homo sapiens
Identifier: CHEBI:18022

Curated causal relations that act on it:
MPO-ANCA (complex: ) increases the expression of thiocyanate (small molecule) by oxidation.
  Evidence (PMID 9922160; Homo sapiens, blood serum): Myeloperoxidase plays a fundamental role in oxidant production by neutrophils. The enzyme uses hydrogen peroxide to oxidize chloride (Cl-), bromide (Br-), iodide (I-), and the pseudohalide thiocyanate (SCN-) to their respective hypohalous acids.  Our results show that thiocyanate is an important substrate of myeloperoxidase in most environments and that hypothiocyanate is likely to contribute to leukocyte antimicrobial activity.